Drug: Edetate trisodium (USAN)
KEGG drug D03947

## Properties
- Formula: C10H13N2O8. 3Na
- Exact mass: 358.0365
- Mol weight: 358.19

## Efficacy
- Chelating agent (metal)

## Class
- Vitamin and mineral
- DG01692  Chelator

## Classification
- Anatomical Therapeutic Chemical (ATC) classification > S SENSORY ORGANS > S01 OPHTHALMOLOGICALS > S01X OTHER OPHTHALMOLOGICALS > S01XA Other ophthalmologicals > S01XA05 Sodium edetate
- Anatomical Therapeutic Chemical (ATC) classification > V VARIOUS > V03 ALL OTHER THERAPEUTIC PRODUCTS > V03A ALL OTHER THERAPEUTIC PRODUCTS > V03AB Antidotes > V03AB03 Edetates
- Drug groups > Vitamin and mineral > DG01692  Chelator > DG01152  Edetate

## Comment
- ATC code: S01XA05 V03AB03
- Chemical structure group: DG01152
- Product (DG01152): D03943<JP/US>

## Cross-references
- CAS: 150-38-9
- PubChem: 47205934
- LigandBox: D03947
- NIKKAJI: J10.138I
